Downstream interactors affected by deleterious SAPs in CTNNB1 and KRAS
NIPS, a 3D network-integrated predictor of deleterious protein SAPs, and its application in cancer prognosis. Bo Wang, et al. Sci Rep. 2018;8:6021. PMC5902451, F3

Downstream interactors affected by deleterious SAPs in CTNNB1 and KRAS. (a) Neighbours of CTNNB1 mutants, classified into three functional groups: the colorectal cancer pathway, cell adhesion molecules (CAMs), and the Wnt signalling pathway. (b) KRAS and its interaction neighbours RALGDS, SHOC2, and RAF1 (dashed boxes) in the Ras signalling pathway. The deleterious SAP G12S is located at the interaction interface.

Candidate Homo sapiens genes, from OCR of the figure and alias matching: KRAS, AXIN2, APC2, PTPRM, SHOC2, CDH5, CTNNBIP1, CDH3, RAF1, RALGDS, CTNNB1, CDH2, LEF1, CDH1, TCF7L2, RALBP1, APC, TCF7L1, AXIN1, CDC42, RAC1, ELK1
